(Gal)5 (GlcNAc)7 (Man)3
KEGG glycan G03782

Properties:
- Mass: 2737.5
- Composition: (Gal)5 (GlcNAc)7 (Man)3

Cross-references:
- CCSD
- GlyTouCan: G81294ZY
- JCGGDB: JCGG-STR010451
